Reaction: 1-epi-Valienol 7-phosphate <=> 1,7-Diphospho-1-epi-valienol
KEGG reaction R11245

[Equation]
1-epi-Valienol 7-phosphate <=> 1,7-Diphospho-1-epi-valienol

[Compounds]
1-epi-Valienol 7-phosphate (C21205, C7H13O8P)
1,7-Diphospho-1-epi-valienol (C21206, C7H14O11P2)

[Substrate-product pairs]
1-epi-Valienol 7-phosphate / 1,7-Diphospho-1-epi-valienol (RC00078)

[Pathways]
Acarbose and validamycin biosynthesis (map00525)
Metabolic pathways (map01100)
Biosynthesis of secondary metabolites (map01110)

[Modules]
Acarbose biosynthesis, sedoheptulopyranose-7P => acarbose (M00814)

[Orthologs]
1-epi-valienol-7-phosphate kinase (acbU, K20426)

[Comment]
unclear reaction
